2,4-dinitrotoluene dioxygenase
Rhea reaction RHEA:46760

Enzyme classification: EC 1.14.12.24, 2,4-dinitrotoluene dioxygenase
Equation: 2,4-dinitrotoluene + NADH + O2 = 4-methyl-5-nitrocatechol + nitrite + NAD(+)
Left side:
- 2,4-dinitrotoluene: CHEBI:920; formula C7H6N2O4, charge 0; SMILES Cc1ccc([N+](=O)[O-])cc1[N+](=O)[O-]
- NADH [NADH(2−)]: CHEBI:57945; formula C21H27N7O14P2, charge -2; SMILES NC(=O)C1=CN([C@@H]2O[C@H](COP(=O)([O-])OP(=O)([O-])OC[C@H]3O[C@@H](n4cnc5c(N)ncnc54)[C@H](O)[C@@H]3O)[C@@H](O)[C@H]2O)C=CC1
- O2 [dioxygen]: CHEBI:15379; formula O2, charge 0; SMILES O=O
Right side:
- 4-methyl-5-nitrocatechol: CHEBI:81666; formula C7H7NO4, charge 0; SMILES Cc1cc(O)c(O)cc1[N+](=O)[O-]
- nitrite: CHEBI:16301; formula NO2, charge -1; SMILES O=N[O-]
- NAD(+) [NAD(1−)]: CHEBI:57540; formula C21H26N7O14P2, charge -1; SMILES NC(=O)c1ccc[n+]([C@@H]2O[C@H](COP(=O)([O-])OP(=O)([O-])OC[C@H]3O[C@@H](n4cnc5c(N)ncnc54)[C@H](O)[C@@H]3O)[C@@H](O)[C@H]2O)c1
Reaction SMILES (left to right): CC1=CC=C([N+](=O)[O-])C=C1[N+](=O)[O-].NC(=O)C1=CN([C@@H]2O[C@H](COP(=O)([O-])OP(=O)([O-])OC[C@H]3O[C@@H](N4C=NC5=C4N=CN=C5N)[C@H](O)[C@@H]3O)[C@@H](O)[C@H]2O)C=CC1.O=O>>CC1=C([N+](=O)[O-])C=C(O)C(O)=C1.O=N[O-].NC(=O)C1=CC=C[N+]([C@@H]2O[C@H](COP(=O)([O-])OP(=O)([O-])OC[C@H]3O[C@@H](N4C=NC5=C4N=CN=C5N)[C@H](O)[C@@H]3O)[C@@H](O)[C@H]2O)=C1
Status: approved, chemically balanced.
Cross-references: MetaCyc RXN-8820; KEGG R09233

Enzymes curated in Swiss-Prot (1 proteins, 1 organisms):
- Burkholderia sp. (strain RASC): dntAc, 2,4-dinitrotoluene dioxygenase system, large oxygenase component (Q45695; curator inference; PMID:8759857)

Literature: PMID:8759857
